compound 39 [PMID: 31742400]
Type: synthetic organic

Targets:
1. CCR2 [CCR2] (allosteric modulator, antagonist; pKi 8.8; human; PMID 31742400)
2. CCR5 [CCR5] (allosteric modulator, antagonist; pIC50 7.1; human; PMID 31742400)